A drug

[Properties]
  Formula: (C33H34FN2O5)2. Ca
  Exact mass: 1154.4529
  Mol weight: 1155.34

[Efficacy]
  Antihyperlipidemic, HMG-CoA reductase inhibitor

[Targets]
  HMGCR

[Pathways of the targets]
  Terpenoid backbone biosynthesis (hsa00900)

[Metabolism]
  Enzyme: CYP3A4
  Transporter: ABCB1, ABCG2, SLCO1B1, SLCO1B3

[Class]
  Hypolipidemic agent
  DG01946  Hypolipidemic agent
  DG01660  HMG-CoA reductase inhibitor
  Metabolizing enzyme substrate
  DG01633  CYP3A/CYP3A4 substrate
  DG02913  CYP3A4 substrate
  Transporter substrate
  DG01665  ABCB1 substrate
  DG01913  ABCG2 substrate
  DG02856  SLCO1B1 substrate
  DG02932  SLCO1B3 substrate

Name of this drug: Atorvastatin calcium anhydorous
KEGG drug D00887
Also called: Lipitor (TN)

[Classification]
  Anatomical Therapeutic Chemical (ATC) classification > C CARDIOVASCULAR SYSTEM > C10 LIPID MODIFYING AGENTS > C10A LIPID MODIFYING AGENTS, PLAIN > C10AA HMG CoA reductase inhibitors > C10AA05 Atorvastatin
  Drug groups > Hypolipidemic agent > DG01946  Hypolipidemic agent > DG01660  HMG-CoA reductase inhibitor > DG00355  Atorvastatin
  Drug groups > Metabolizing enzyme substrate > DG01633  CYP3A/CYP3A4 substrate > DG02913  CYP3A4 substrate > DG00355  Atorvastatin
  Drug groups > Transporter substrate > DG01665  ABCB1 substrate > DG00355  Atorvastatin
  Drug groups > Transporter substrate > DG01913  ABCG2 substrate > DG00355  Atorvastatin
  Drug groups > Transporter substrate > DG02856  SLCO1B1 substrate > DG00355  Atorvastatin
  Drug groups > Transporter substrate > DG02932  SLCO1B3 substrate > DG00355  Atorvastatin
  Target-based classification of drugs > Enzymes > Oxidoreductases (EC1) > Dehydrogenases > HMGCR
  Drug metabolizing enzymes and transporters [br08309.html] > Drug metabolizing enzymes
  Drug metabolizing enzymes and transporters [br08309.html] > Drug transporters

[Comment]
  Atorvastatin promotes up-regulation of low-density lipoprotein (LDL) receptors.
  ATC code: C10AA05
  Chemical structure group: DG00355
  Product (DG00355): D07474<US> D02258<JP/US> D11095<US>
  Product (mixture): D08488<JP/US> D10385<JP/US>

[Cross-references]
  CAS: 134523-03-8
  PubChem: 7847951
  ChEBI: 50686
  LigandBox: D00887
  NIKKAJI: J426.140B
